Possible Homo sapiens genes, matched automatically to the figure's text: EHMT2, ME1, SREBF2, SIRT6, SIRT1, WDR76, CD36, FADS2, PLIN3, PLIN2, SCAP, INSIG1, FASN

Caption: Crosstalk between lipid metabolism, oncogenic signaling, and epigenetic modifications and their links to metabolic disorders and cancer. Lipid metabolism and the epigenome interact in a bidirectional fashion with genetic and molecular drivers that regulate cancer. An in-depth understanding of the interplay between molecular drivers, metabolic reprogramming, and epigenetic modifications in cancer will clarify their relationships and contribute to the development of effective cancer therapies. (A) Hypermethylation of CD36 leads to apoptosis in lung cancer cells. Increased expression of FADS2 and SCD1 caused by DNA methylation and histone modifications blocks ferroptosis. (B) EHMT2 activates H3K9me1 and H3K9me2, upregulates the transcription of SREBF2, and then triggers autophagy. (C) Deletion of SIRT6 increases promoter H3K9 acetylation levels, resulting in enhanced apoptosis sensitivity. NNMT improves SIRT1 stability while reducing FoxO1 acetylation, lowering the susceptibility of apoptosis. (D) CHK2 phosphorylates PLIN2/3 dissociates from LDs and is degraded by Hsc70-mediated autophagy. (E) The Akt-mTORC1-RPS6 pathway inhibits FASN ubiquitination by upregulating the USP2a de-ubiquitinase and suppresses ubiquitination of SREBP1 and SREBP2 by repressing GSK-3β, thereby promoting hepatocellular carcinoma survival. (F) Glycosylation stabilizes SCAP and decreases its interaction with Insig-1, promoting glioblastoma growth.
Paper: New dawn for cancer cell death: Emerging role of lipid metabolism. Chanjuan Zhang, et al. Mol Metab. 2022 Sep;63:101529. PMC9237930, F2
Pathway figure: New dawn for cancer cell death: Emerging role of lipid metabolism
